Automatic matches of the figure's words to Homo sapiens gene names (unchecked): CA1, PC, MTOR

Caption: Fibrosis related intracellular Ca2+signaling pathways. (A). Schematic mechanism of key pro-fibrotic extracellular matrix (ECM) gene transcription regulation involving different signaling pathways. Including calcineurin/NFATc, PKCα, p38-MAPK, and p42/44-MAPK in lamina cribrosa (LC) cells. TGF-β, oxidative stress, and/or cell membrane stretch stimuli provoke [Ca2+]i movements from Ca2+ entry (through TRPC and L-type Ca2+ channels) and extrusion of Ca2+ from Endoplasmic Reticulum (ER), Ryanodine Receptor (RYR), and inositol triphosphate Receptor (IP3R). [Ca2+]i rise activates calmodulin, which in turn activates calcineurin. Activated calcineurin induces dephosphorylation of transcription factors of activated transcription factors of activated T-cells (NFATc), which next translocate to the nucleus to activate Ca2+ related genes including those involved in fibrosis in glaucoma. [Ca2+]i rise also induce a sequential phosphorylation of PKCα, and downstream series of phosphorylations of p38-MAPK, and p42/44-MAPK resulting in expression of Ca2+-dependent genes such as profibrotic ECM genes and ultimately proliferation of glaucoma LC cells. (B) Schematic illustration of the three modules (ERKs, JNKs, p38-MAPK). Stimuli, such as cell surface receptors including receptor tyrosin kinase (RTK), growth factor receptors, and G-protein coupled receptors (GPCR), activate up-stream protein kinases, which in turn activate downstream MAPKs. MAPKs signalling pathways are structured in modular cascades in which activation of upstream kinases lead to sequential activation of a MAPK module (MAPKKK, MAPKK, MAPK). MAPKKK phosphorylates (indicated by P) and activates MAPKK, which in turn phosphorylates and activates MAPK. Shown are the major MAPK pathway components, the JNK, and the p38-MAPK modules, and the various cellular responses including fibrosis elicited by MAPK control. MAPK: Mitogen-activated protein kinase; MAPKK: Mitogen-activated protein kinase kinas; MAPKKK: Mitogen-activated protein kinase kinase kinase.
Paper: Intra-Cellular Calcium Signaling Pathways (PKC, RAS/RAF/MAPK, PI3K) in Lamina Cribrosa Cells in Glaucoma. Mustapha Irnaten, et al. J Clin Med. 2021 Jan;10(1):62. PMC7795259, F1
Pathway figure: Fibrosis related intracellular Ca2+signaling pathways
